Curated chemical-gene interactions, Comparative Toxicogenomics Database (part 6 of 9)
Organism: Rattus norvegicus

- [bisphenol A co-treated with bisphenol F co-treated with the compound] results in decreased expression of RAB27A mRNA (PMID 36041667)
- [bisphenol A co-treated with bisphenol F co-treated with the compound] results in decreased expression of RAB28 mRNA (PMID 36041667)
- [bisphenol A co-treated with bisphenol F co-treated with the compound] results in increased expression of RAB36 mRNA (PMID 36041667)
- [bisphenol A co-treated with bisphenol F co-treated with the compound] results in increased expression of RAB4A mRNA (PMID 36041667)
- [bisphenol A co-treated with bisphenol F co-treated with the compound] results in decreased expression of RAB5C mRNA (PMID 36041667)
- [bisphenol A co-treated with bisphenol F co-treated with the compound] results in increased expression of RAB9A mRNA (PMID 36041667)
- [bisphenol A co-treated with bisphenol F co-treated with the compound] results in increased expression of RABEPK mRNA (PMID 36041667)
- [bisphenol A co-treated with bisphenol F co-treated with the compound] results in decreased expression of RALGDS mRNA (PMID 36041667)
- [bisphenol A co-treated with bisphenol F co-treated with the compound] results in decreased expression of RAP1GAP mRNA (PMID 36041667)
- [bisphenol A co-treated with bisphenol F co-treated with the compound] results in increased expression of RAPGEFL1 mRNA (PMID 36041667)
- [bisphenol A co-treated with bisphenol F co-treated with the compound] results in increased expression of RARRES2 mRNA (PMID 36041667)
- [bisphenol A co-treated with bisphenol F co-treated with the compound] results in decreased expression of RASD1 mRNA (PMID 36041667)
- [bisphenol A co-treated with bisphenol F co-treated with the compound] results in increased expression of RASD2 mRNA (PMID 36041667)
- [bisphenol A co-treated with bisphenol F co-treated with the compound] results in decreased expression of RASSF6 mRNA (PMID 36041667)
- [bisphenol A co-treated with bisphenol F co-treated with the compound] results in decreased expression of RBBP7 mRNA (PMID 36041667)
- [bisphenol A co-treated with bisphenol F co-treated with the compound] results in decreased expression of RBM20 mRNA (PMID 36041667)
- [bisphenol A co-treated with bisphenol F co-treated with the compound] results in increased expression of RBM39 mRNA (PMID 36041667)
- [bisphenol A co-treated with bisphenol F co-treated with the compound] results in increased expression of RBM48 mRNA (PMID 36041667)
- [bisphenol A co-treated with bisphenol F co-treated with the compound] results in increased expression of RBMS1 mRNA (PMID 36041667)
- [bisphenol A co-treated with bisphenol F co-treated with the compound] results in decreased expression of RBMXL1B mRNA (PMID 36041667)
- [bisphenol A co-treated with bisphenol F co-treated with the compound] results in increased expression of RBP4 mRNA (PMID 36041667)
- [bisphenol A co-treated with bisphenol F co-treated with the compound] results in increased expression of RBX1 mRNA (PMID 36041667)
- [bisphenol A co-treated with bisphenol F co-treated with the compound] results in decreased expression of RCC1L mRNA (PMID 36041667)
- [bisphenol A co-treated with bisphenol F co-treated with the compound] results in decreased expression of RDM1 mRNA (PMID 36041667)
- [bisphenol A co-treated with bisphenol F co-treated with the compound] results in decreased expression of RDX mRNA (PMID 36041667)
- [bisphenol A co-treated with bisphenol F co-treated with the compound] results in decreased expression of REC114 mRNA (PMID 36041667)
- [bisphenol B co-treated with bisphenol F co-treated with the compound] results in increased expression of RELA mRNA (PMID 39577800)
- [the compound co-treated with diethyl phthalate] results in increased expression of RELA protein (PMID 35900689)
- morin inhibits the reaction [[the compound co-treated with diethyl phthalate] results in increased expression of RELA protein] (PMID 35900689)
- NG-Nitroarginine Methyl Ester promotes the reaction [[bisphenol B co-treated with bisphenol F co-treated with the compound] results in increased expression of RELA mRNA] (PMID 39577800)
- thymoquinone inhibits the reaction [[bisphenol B co-treated with bisphenol F co-treated with the compound] results in increased expression of RELA mRNA] (PMID 39577800)
- thymoquinone inhibits the reaction [NG-Nitroarginine Methyl Ester promotes the reaction [[bisphenol B co-treated with bisphenol F co-treated with the compound] results in increased expression of RELA mRNA]] (PMID 39577800)
- [bisphenol A co-treated with bisphenol F co-treated with the compound] results in increased expression of RENBP mRNA (PMID 36041667)
- [bisphenol A co-treated with bisphenol F co-treated with the compound] results in increased expression of REPS1 mRNA (PMID 36041667)
- [bisphenol A co-treated with bisphenol F co-treated with the compound] results in decreased expression of REX1BD mRNA (PMID 36041667)
- [bisphenol A co-treated with bisphenol F co-treated with the compound] results in decreased expression of REXO1 mRNA (PMID 36041667)
- [bisphenol A co-treated with bisphenol F co-treated with the compound] results in increased expression of RFK mRNA (PMID 36041667)
- [bisphenol A co-treated with bisphenol F co-treated with the compound] results in decreased expression of RFTN1 mRNA (PMID 36041667)
- [bisphenol A co-treated with bisphenol F co-treated with the compound] results in decreased expression of RGL2 mRNA (PMID 36041667)
- [bisphenol A co-treated with bisphenol F co-treated with the compound] results in decreased expression of RGL3 mRNA (PMID 36041667)
- [bisphenol A co-treated with bisphenol F co-treated with the compound] results in increased expression of RGP1 mRNA (PMID 36041667)
- [bisphenol A co-treated with bisphenol F co-treated with the compound] results in decreased expression of RGS14 mRNA (PMID 36041667)
- [bisphenol A co-treated with bisphenol F co-treated with the compound] results in decreased expression of RGS4 mRNA (PMID 36041667)
- [bisphenol A co-treated with bisphenol F co-treated with the compound] results in decreased expression of RHBDL1 mRNA (PMID 36041667)
- [bisphenol A co-treated with bisphenol F co-treated with the compound] results in decreased expression of RHOV mRNA (PMID 36041667)
- [bisphenol A co-treated with bisphenol F co-treated with the compound] results in decreased expression of RHPN2 mRNA (PMID 36041667)
- [bisphenol A co-treated with bisphenol F co-treated with the compound] results in decreased expression of RING1 mRNA (PMID 36041667)
- [bisphenol A co-treated with bisphenol F co-treated with the compound] results in decreased expression of RINL mRNA (PMID 36041667)
- [bisphenol A co-treated with bisphenol F co-treated with the compound] results in increased expression of RMC1 mRNA (PMID 36041667)
- [bisphenol A co-treated with bisphenol F co-treated with the compound] results in decreased expression of RND1 mRNA (PMID 36041667)
- [bisphenol A co-treated with bisphenol F co-treated with the compound] results in increased expression of RND2 mRNA (PMID 36041667)
- [bisphenol A co-treated with bisphenol F co-treated with the compound] results in decreased expression of RNF126 mRNA (PMID 36041667)
- [bisphenol A co-treated with bisphenol F co-treated with the compound] results in increased expression of RNF130 mRNA (PMID 36041667)
- [bisphenol A co-treated with bisphenol F co-treated with the compound] results in decreased expression of RNF145 mRNA (PMID 36041667)
- [bisphenol A co-treated with bisphenol F co-treated with the compound] results in increased expression of RNF152 mRNA (PMID 36041667)
- [bisphenol A co-treated with bisphenol F co-treated with the compound] results in increased expression of RNF19B mRNA (PMID 36041667)
- [bisphenol A co-treated with bisphenol F co-treated with the compound] results in increased expression of RNF208 mRNA (PMID 36041667)
- [bisphenol A co-treated with bisphenol F co-treated with the compound] results in decreased expression of RNF220 mRNA (PMID 36041667)
- [bisphenol A co-treated with bisphenol F co-treated with the compound] results in decreased expression of RNF25 mRNA (PMID 36041667)
- [bisphenol A co-treated with bisphenol F co-treated with the compound] results in increased expression of RNF8 mRNA (PMID 36041667)
- [bisphenol A co-treated with bisphenol F co-treated with the compound] results in decreased expression of ROMO1 mRNA (PMID 36041667)
- [bisphenol A co-treated with bisphenol F co-treated with the compound] results in increased expression of RPAIN mRNA (PMID 36041667)
- [bisphenol A co-treated with bisphenol F co-treated with the compound] results in decreased expression of RPH3A mRNA (PMID 36041667)
- [bisphenol A co-treated with bisphenol F co-treated with the compound] results in increased expression of RPL10 mRNA (PMID 36041667)
- [bisphenol A co-treated with bisphenol F co-treated with the compound] results in increased expression of RPL10A mRNA (PMID 36041667)
- [bisphenol A co-treated with bisphenol F co-treated with the compound] results in increased expression of RPL12 mRNA (PMID 36041667)
- [bisphenol A co-treated with bisphenol F co-treated with the compound] results in decreased expression of RPL14 mRNA (PMID 36041667)
- [bisphenol A co-treated with bisphenol F co-treated with the compound] results in increased expression of RPL15 mRNA (PMID 36041667)
- [bisphenol A co-treated with bisphenol F co-treated with the compound] results in increased expression of RPL18A mRNA (PMID 36041667)
- [bisphenol A co-treated with bisphenol F co-treated with the compound] results in increased expression of RPL21 mRNA (PMID 36041667)
- [bisphenol A co-treated with bisphenol F co-treated with the compound] results in decreased expression of RPL3 mRNA (PMID 36041667)
- [bisphenol A co-treated with bisphenol F co-treated with the compound] results in decreased expression of RPL31 mRNA (PMID 36041667)
- [bisphenol A co-treated with bisphenol F co-treated with the compound] results in decreased expression of RPL32 mRNA (PMID 36041667)
- [bisphenol A co-treated with bisphenol F co-treated with the compound] results in increased expression of RPL34 mRNA (PMID 36041667)
- [bisphenol A co-treated with bisphenol F co-treated with the compound] results in decreased expression of RPL36A mRNA (PMID 36041667)
- [bisphenol A co-treated with bisphenol F co-treated with the compound] results in decreased expression of RPL37L1 mRNA (PMID 36041667)
- [bisphenol A co-treated with bisphenol F co-treated with the compound] results in increased expression of RPL37-PS5 mRNA (PMID 36041667)
- [bisphenol A co-treated with bisphenol F co-treated with the compound] results in decreased expression of RPL5 mRNA (PMID 36041667)
- [bisphenol A co-treated with bisphenol F co-treated with the compound] results in decreased expression of RPL8-PS7 mRNA (PMID 36041667)
- [bisphenol A co-treated with bisphenol F co-treated with the compound] results in decreased expression of RPL9 mRNA (PMID 36041667)
- [bisphenol A co-treated with bisphenol F co-treated with the compound] results in decreased expression of RPLP1 mRNA (PMID 36041667)
- [bisphenol A co-treated with bisphenol F co-treated with the compound] results in increased expression of RPN1 mRNA (PMID 36041667)
- [bisphenol A co-treated with bisphenol F co-treated with the compound] results in increased expression of RPN2 mRNA (PMID 36041667)
- [bisphenol A co-treated with bisphenol F co-treated with the compound] results in decreased expression of RPP14 mRNA (PMID 36041667)
- [bisphenol A co-treated with bisphenol F co-treated with the compound] results in decreased expression of RPRML mRNA (PMID 36041667)
- [bisphenol A co-treated with bisphenol F co-treated with the compound] results in decreased expression of RPS12 mRNA (PMID 36041667)
- [bisphenol A co-treated with bisphenol F co-treated with the compound] results in increased expression of RPS15A mRNA (PMID 36041667)
- [bisphenol A co-treated with bisphenol F co-treated with the compound] results in decreased expression of RPS19 mRNA (PMID 36041667)
- [bisphenol A co-treated with bisphenol F co-treated with the compound] results in decreased expression of RPS20-PS10 mRNA (PMID 36041667)
- [bisphenol A co-treated with bisphenol F co-treated with the compound] results in increased expression of RPS23 mRNA (PMID 36041667)
- [bisphenol A co-treated with bisphenol F co-treated with the compound] results in decreased expression of RPS24 mRNA (PMID 36041667)
- [bisphenol A co-treated with bisphenol F co-treated with the compound] results in increased expression of RPS25 mRNA (PMID 36041667)
- [bisphenol A co-treated with bisphenol F co-treated with the compound] results in decreased expression of RPS28 mRNA (PMID 36041667)
- [bisphenol A co-treated with bisphenol F co-treated with the compound] results in decreased expression of RPS29 mRNA (PMID 36041667)
- [bisphenol A co-treated with bisphenol F co-treated with the compound] results in increased expression of RPS3 mRNA (PMID 36041667)
- [bisphenol A co-treated with bisphenol F co-treated with the compound] results in increased expression of RPS3A mRNA (PMID 36041667)
- [bisphenol A co-treated with bisphenol F co-treated with the compound] results in decreased expression of RPS6 mRNA (PMID 36041667)
- [bisphenol A co-treated with bisphenol F co-treated with the compound] results in increased expression of RPS6KA4 mRNA (PMID 36041667)
- [bisphenol A co-treated with bisphenol F co-treated with the compound] results in decreased expression of RPS8 mRNA (PMID 36041667)
- [bisphenol A co-treated with bisphenol F co-treated with the compound] results in increased expression of RRAD mRNA (PMID 36041667)
- [bisphenol A co-treated with bisphenol F co-treated with the compound] results in increased expression of RRP36 mRNA (PMID 36041667)
- [bisphenol A co-treated with bisphenol F co-treated with the compound] results in decreased expression of RSBN1 mRNA (PMID 36041667)
- [bisphenol A co-treated with bisphenol F co-treated with the compound] results in decreased expression of RT1-DOA mRNA (PMID 36041667)
- [bisphenol A co-treated with bisphenol F co-treated with the compound] results in decreased expression of RTL5 mRNA (PMID 36041667)
- [bisphenol A co-treated with bisphenol F co-treated with the compound] results in decreased expression of RTN2 mRNA (PMID 36041667)
- [bisphenol A co-treated with bisphenol F co-treated with the compound] results in decreased expression of RTN3 mRNA (PMID 36041667)
- [bisphenol A co-treated with bisphenol F co-treated with the compound] results in decreased expression of RTN4R mRNA (PMID 36041667)
- [bisphenol A co-treated with bisphenol F co-treated with the compound] results in decreased expression of RWDD2A mRNA (PMID 36041667)
- 4-(2-phenyl-5,7-bis(trifluoromethyl)pyrazolo(1,5-a)pyrimidin-3-yl)phenol inhibits the reaction [the compound results in increased phosphorylation of RYR2 protein] (PMID 25723814)
- [bisphenol A co-treated with bisphenol F co-treated with the compound] results in increased expression of S100A1 mRNA (PMID 36041667)
- [bisphenol A co-treated with bisphenol F co-treated with the compound] results in decreased expression of SAFB mRNA (PMID 36041667)
- [bisphenol A co-treated with bisphenol F co-treated with the compound] results in decreased expression of SAMD9 mRNA (PMID 36041667)
- [bisphenol A co-treated with bisphenol F co-treated with the compound] results in increased expression of SAP30L mRNA (PMID 36041667)
- [bisphenol A co-treated with bisphenol F co-treated with the compound] results in decreased expression of SARAF mRNA (PMID 36041667)
- [bisphenol A co-treated with bisphenol F co-treated with the compound] results in decreased expression of SBF1 mRNA (PMID 36041667)
- [bisphenol A co-treated with bisphenol F co-treated with the compound] results in decreased expression of SCAF1 mRNA (PMID 36041667)
- [bisphenol A co-treated with bisphenol F co-treated with the compound] results in decreased expression of SCAND1 mRNA (PMID 36041667)
- [bisphenol A co-treated with bisphenol F co-treated with the compound] results in increased expression of SCD2 mRNA (PMID 36041667)
- [bisphenol A co-treated with bisphenol F co-treated with the compound] results in decreased expression of SCG2 mRNA (PMID 36041667)
- [bisphenol A co-treated with bisphenol F co-treated with the compound] results in increased expression of SCG5 mRNA (PMID 36041667)
- [bisphenol A co-treated with bisphenol F co-treated with the compound] results in decreased expression of SCN1B mRNA (PMID 36041667)
- [bisphenol A co-treated with bisphenol F co-treated with the compound] results in increased expression of SCN3B mRNA (PMID 36041667)
- [bisphenol A co-treated with bisphenol F co-treated with the compound] results in decreased expression of SCN5A mRNA (PMID 36041667)
- [bisphenol A co-treated with bisphenol F co-treated with the compound] results in decreased expression of SCRIB mRNA (PMID 36041667)
- [bisphenol A co-treated with bisphenol F co-treated with the compound] results in decreased expression of SCRT1 mRNA (PMID 36041667)
- [bisphenol A co-treated with bisphenol F co-treated with the compound] results in decreased expression of SDC3 mRNA (PMID 36041667)
- [bisphenol A co-treated with bisphenol F co-treated with the compound] results in increased expression of SDC4 mRNA (PMID 36041667)
- [bisphenol A co-treated with bisphenol F co-treated with the compound] results in increased expression of SDR39U1 mRNA (PMID 36041667)
- [bisphenol A co-treated with bisphenol F co-treated with the compound] results in decreased expression of SEC14L3 mRNA (PMID 36041667)
- [bisphenol A co-treated with bisphenol F co-treated with the compound] results in decreased expression of SEC61A1 mRNA (PMID 36041667)
- [bisphenol A co-treated with bisphenol F co-treated with the compound] results in decreased expression of SEC61G mRNA (PMID 36041667)
- [bisphenol A co-treated with bisphenol F co-treated with the compound] results in increased expression of SECISBP2L mRNA (PMID 36041667)
- [bisphenol A co-treated with bisphenol F co-treated with the compound] results in decreased expression of SELENOF mRNA (PMID 36041667)
- [bisphenol A co-treated with bisphenol F co-treated with the compound] results in increased expression of SELENOK mRNA (PMID 36041667)
- [bisphenol A co-treated with bisphenol F co-treated with the compound] results in decreased expression of SELENOM mRNA (PMID 36041667)
- [bisphenol A co-treated with bisphenol F co-treated with the compound] results in increased expression of SEMA5A mRNA (PMID 36041667)
- [bisphenol A co-treated with bisphenol F co-treated with the compound] results in decreased expression of SEMA6B mRNA (PMID 36041667)
- [bisphenol A co-treated with bisphenol F co-treated with the compound] results in increased expression of SEPTIN4 mRNA (PMID 36041667)
- [bisphenol A co-treated with bisphenol F co-treated with the compound] results in decreased expression of SERBP1 mRNA (PMID 36041667)
- [bisphenol A co-treated with bisphenol F co-treated with the compound] results in increased expression of SERPINB6A mRNA (PMID 36041667)
- [bisphenol A co-treated with bisphenol F co-treated with the compound] results in increased expression of SF1 mRNA (PMID 36041667)
- [bisphenol A co-treated with bisphenol F co-treated with the compound] results in decreased expression of SF3A2 mRNA (PMID 36041667)
- [bisphenol A co-treated with bisphenol F co-treated with the compound] results in decreased expression of SF3A3 mRNA (PMID 36041667)
- [bisphenol A co-treated with bisphenol F co-treated with the compound] results in decreased expression of SF3B5 mRNA (PMID 36041667)
- [bisphenol A co-treated with bisphenol F co-treated with the compound] results in decreased expression of SFXN1 mRNA (PMID 36041667)
- [bisphenol A co-treated with bisphenol F co-treated with the compound] results in increased expression of SGO1 mRNA (PMID 36041667)
- [bisphenol A co-treated with bisphenol F co-treated with the compound] results in increased expression of SGPL1 mRNA (PMID 36041667)
- [bisphenol A co-treated with bisphenol F co-treated with the compound] results in decreased expression of SH3BP5L mRNA (PMID 36041667)
- [bisphenol A co-treated with bisphenol F co-treated with the compound] results in increased expression of SH3GL3 mRNA (PMID 36041667)
- [bisphenol A co-treated with bisphenol F co-treated with the compound] results in decreased expression of SH3GLB2 mRNA (PMID 36041667)
- [bisphenol A co-treated with bisphenol F co-treated with the compound] results in increased expression of SHANK3 mRNA (PMID 36041667)
- [bisphenol A co-treated with bisphenol F co-treated with the compound] results in decreased expression of SHC2 mRNA (PMID 36041667)
- [bisphenol A co-treated with bisphenol F co-treated with the compound] results in decreased expression of SHFL mRNA (PMID 36041667)
- [bisphenol A co-treated with bisphenol F co-treated with the compound] results in increased expression of SHMT2 mRNA (PMID 36041667)
- [bisphenol A co-treated with bisphenol F co-treated with the compound] results in increased expression of SHQ1 mRNA (PMID 36041667)
- [bisphenol A co-treated with bisphenol F co-treated with the compound] results in increased expression of SHROOM2 mRNA (PMID 36041667)
- [bisphenol A co-treated with bisphenol F co-treated with the compound] results in decreased expression of SIRPB3 mRNA (PMID 36041667)
- [bisphenol A co-treated with bisphenol F co-treated with the compound] results in decreased expression of SIRT1 mRNA (PMID 36041667)
- [bisphenol A co-treated with bisphenol F co-treated with the compound] results in decreased expression of SIRT2 mRNA (PMID 36041667)
- [bisphenol A co-treated with bisphenol F co-treated with the compound] results in increased expression of SLAIN1 mRNA (PMID 36041667)
- [bisphenol A co-treated with bisphenol F co-treated with the compound] results in decreased expression of SLC10A7 mRNA (PMID 36041667)
- [bisphenol A co-treated with bisphenol F co-treated with the compound] results in decreased expression of SLC12A5 mRNA (PMID 36041667)
- [bisphenol A co-treated with bisphenol F co-treated with the compound] results in decreased expression of SLC14A1 mRNA (PMID 36041667)
- [bisphenol A co-treated with bisphenol F co-treated with the compound] results in decreased expression of SLC15A3 mRNA (PMID 36041667)
- [bisphenol A co-treated with bisphenol F co-treated with the compound] results in decreased expression of SLC16A11 mRNA (PMID 36041667)
- [bisphenol A co-treated with bisphenol F co-treated with the compound] results in increased expression of SLC16A4 mRNA (PMID 36041667)
- [bisphenol A co-treated with bisphenol F co-treated with the compound] results in decreased expression of SLC17A7 mRNA (PMID 36041667)
- [bisphenol A co-treated with bisphenol F co-treated with the compound] results in increased expression of SLC1A6 mRNA (PMID 36041667)
- [bisphenol A co-treated with bisphenol F co-treated with the compound] results in increased expression of SLC24A5 mRNA (PMID 36041667)
- [bisphenol A co-treated with bisphenol F co-treated with the compound] results in decreased expression of SLC25A10 mRNA (PMID 36041667)
- [bisphenol A co-treated with bisphenol F co-treated with the compound] results in increased expression of SLC25A11 mRNA (PMID 36041667)
- [bisphenol A co-treated with bisphenol F co-treated with the compound] results in increased expression of SLC25A39 mRNA (PMID 36041667)
- [bisphenol A co-treated with bisphenol F co-treated with the compound] results in increased expression of SLC25A4 mRNA (PMID 36041667)
- [bisphenol A co-treated with bisphenol F co-treated with the compound] results in increased expression of SLC35B1 mRNA (PMID 36041667)
- [bisphenol A co-treated with bisphenol F co-treated with the compound] results in increased expression of SLC35F1 mRNA (PMID 36041667)
- [bisphenol A co-treated with bisphenol F co-treated with the compound] results in decreased expression of SLC39A1 mRNA (PMID 36041667)
- [bisphenol A co-treated with bisphenol F co-treated with the compound] results in increased expression of SLC39A14 mRNA (PMID 36041667)
- [bisphenol A co-treated with bisphenol F co-treated with the compound] results in increased expression of SLC3A2 mRNA (PMID 36041667)
- [bisphenol A co-treated with bisphenol F co-treated with the compound] results in increased expression of SLC44A2 mRNA (PMID 36041667)
- [bisphenol A co-treated with bisphenol F co-treated with the compound] results in increased expression of SLC46A1 mRNA (PMID 36041667)
- [bisphenol A co-treated with bisphenol F co-treated with the compound] results in increased expression of SLC6A9 mRNA (PMID 36041667)
- [bisphenol A co-treated with bisphenol F co-treated with the compound] results in increased expression of SLC7A10 mRNA (PMID 36041667)
- [bisphenol A co-treated with bisphenol F co-treated with the compound] results in decreased expression of SLC7A5 mRNA (PMID 36041667)
- [bisphenol A co-treated with bisphenol F co-treated with the compound] results in decreased expression of SLC9A1 mRNA (PMID 36041667)
- [bisphenol A co-treated with bisphenol F co-treated with the compound] results in decreased expression of SLCO1B2 mRNA (PMID 36041667)
- [bisphenol A co-treated with bisphenol F co-treated with the compound] results in decreased expression of SLCO3A1 mRNA (PMID 36041667)
- [bisphenol A co-treated with bisphenol F co-treated with the compound] results in increased expression of SLFN2 mRNA (PMID 36041667)
- [bisphenol A co-treated with bisphenol F co-treated with the compound] results in decreased expression of SLIT1 mRNA (PMID 36041667)
- [bisphenol A co-treated with bisphenol F co-treated with the compound] results in increased expression of SLITRK3 mRNA (PMID 36041667)
- [bisphenol A co-treated with bisphenol F co-treated with the compound] results in decreased expression of SLX9 mRNA (PMID 36041667)
- [bisphenol A co-treated with bisphenol F co-treated with the compound] results in decreased expression of SMARCC2 mRNA (PMID 36041667)
- [bisphenol A co-treated with bisphenol F co-treated with the compound] results in increased expression of SMIM12 mRNA (PMID 36041667)
- [bisphenol A co-treated with bisphenol F co-treated with the compound] results in increased expression of SMIM8 mRNA (PMID 36041667)
- [bisphenol A co-treated with bisphenol F co-treated with the compound] results in increased expression of SMOX mRNA (PMID 36041667)
- [bisphenol A co-treated with bisphenol F co-treated with the compound] results in increased expression of SMYD5 mRNA (PMID 36041667)
- [bisphenol A co-treated with bisphenol F co-treated with the compound] results in increased expression of SNAP25 mRNA (PMID 36041667)
- [bisphenol A co-treated with bisphenol F co-treated with the compound] results in increased expression of SNAPC4 mRNA (PMID 36041667)
- [bisphenol A co-treated with bisphenol F co-treated with the compound] results in increased expression of SND1 mRNA (PMID 36041667)
- [bisphenol A co-treated with bisphenol F co-treated with the compound] results in decreased expression of SNRNP70 mRNA (PMID 36041667)
- [bisphenol A co-treated with bisphenol F co-treated with the compound] results in increased expression of SNRPA1 mRNA (PMID 36041667)
- [bisphenol A co-treated with bisphenol F co-treated with the compound] results in decreased expression of SNRPC mRNA (PMID 36041667)
- [bisphenol A co-treated with bisphenol F co-treated with the compound] results in decreased expression of SNRPD3 mRNA (PMID 36041667)
- [bisphenol A co-treated with bisphenol F co-treated with the compound] results in decreased expression of SNX1 mRNA (PMID 36041667)
- [bisphenol A co-treated with bisphenol F co-treated with the compound] results in increased expression of SNX4 mRNA (PMID 36041667)
- [bisphenol A co-treated with bisphenol F co-treated with the compound] results in decreased expression of SNX8 mRNA (PMID 36041667)
- [bisphenol A co-treated with bisphenol F co-treated with the compound] results in increased expression of SOCS5 mRNA (PMID 36041667)
- [the compound co-treated with diethyl phthalate] results in decreased activity of SOD1 protein (PMID 35900689)
- morin inhibits the reaction [[the compound co-treated with diethyl phthalate] results in decreased activity of SOD1 protein] (PMID 35900689)
- [bisphenol A co-treated with bisphenol F co-treated with the compound] results in increased expression of SOX10 mRNA (PMID 36041667)
- [bisphenol A co-treated with bisphenol F co-treated with the compound] results in increased expression of SPARC mRNA (PMID 36041667)
- [bisphenol A co-treated with bisphenol F co-treated with the compound] results in increased expression of SPCS1 mRNA (PMID 36041667)
- [bisphenol A co-treated with bisphenol F co-treated with the compound] results in increased expression of SPMIP6 mRNA (PMID 36041667)
- [bisphenol A co-treated with bisphenol F co-treated with the compound] results in increased expression of SPOCK2 mRNA (PMID 36041667)
- [bisphenol A co-treated with bisphenol F co-treated with the compound] results in increased expression of SPOP mRNA (PMID 36041667)
- [bisphenol A co-treated with bisphenol F co-treated with the compound] results in decreased expression of SPPL2A mRNA (PMID 36041667)
- [bisphenol A co-treated with bisphenol F co-treated with the compound] results in decreased expression of SPPL2B mRNA (PMID 36041667)
- [bisphenol A co-treated with bisphenol F co-treated with the compound] results in decreased expression of SPR mRNA (PMID 36041667)
- [bisphenol A co-treated with bisphenol F co-treated with the compound] results in decreased expression of SPRYD3 mRNA (PMID 36041667)
- [bisphenol A co-treated with bisphenol F co-treated with the compound] results in increased expression of SPTAN1 mRNA (PMID 36041667)

Compound: bisphenol S (MeSH C543008)
